MNXR162966: Metabolism (Formation/Degradation) of ThrArgtyr

Reaction: L-threonine (MNXM142) + L-arginine (MNXM739527) + L-tyrosine (MNXM76) = Threonyl-Arginyl-Tyrosine (MNXM744907) + 2 H2O (WATER)
Mass and charge balanced.
Compounds:
- L-threonine (MNXM142; chebi:57926), C4H9NO3, charge 0, SMILES C[C@@H](O)[C@H]([NH3+])C(=O)[O-]
- L-arginine (MNXM739527; chebi:32682), C6H15N4O2, charge 1, SMILES NC(=[NH2+])NCCC[C@H]([NH3+])C(=O)[O-]
- L-tyrosine (MNXM76; chebi:58315), C9H11NO3, charge 0, SMILES [NH3+][C@@H](CC1=CC=C(O)C=C1)C(=O)[O-]
- Threonyl-Arginyl-Tyrosine (MNXM744907; biggM:thrargtyr), C19H31N6O6, charge 1, SMILES C[C@@H](O)[C@@H](N)C(=O)N[C@@H](CCCNC(N)=[NH2+])C(=O)N[C@H](CC1=CC=C(O)C=C1)C(=O)O
- H2O (WATER; mnx:WATER), H2O, charge 0, SMILES [H]O[H]

The same reaction in each source database:
- BiGG THRARGTYRr (Metabolism (Formation/Degradation) of ThrArgtyr): L-Arginine + L-Threonine + L-Tyrosine = 2 H2O H2O + Threonyl-Arginyl-Tyrosine
